Organism: Homo sapiens
Source: CORUM
Cell line: colon carcinoma cells
Purification: coimmunoprecipitation
Reference: PMID 27044745

Subunits (2):
- PDZD11 (PDZ domain containing 11): PDZ domain-containing protein 11
- NECTIN1 (nectin cell adhesion molecule 1): Nectin-1

Complex: NECTIN1-PDZD11 complex
Functions: calcium ion homeostasis
